Organism: Xanthomonas campestris pv. campestris (strain 8004)

Member: Phosphomethylpyrimidine synthase, gene thiC (XC_0846), UniProt Q4UYF2, EC 4.1.99.17
  5-amino-1-(5-phospho-beta-D-ribosyl)imidazole + S-adenosyl-L-methionine = 4-amino-2-methyl-5-(phosphooxymethyl)pyrimidine + CO + 5'-deoxyadenosine + formate + L-methionine + 3 H(+) [RHEA:24840]
  Cofactors: [4Fe-4S] cluster
  Evidence for the pathway: by sequence model
Member: Thiazole synthase, gene thiG (XC_1015), UniProt Q4UXY4, EC 2.8.1.10
  [ThiS sulfur-carrier protein]-C-terminal-Gly-aminoethanethioate + 2-iminoacetate + 1-deoxy-D-xylulose 5-phosphate = [ThiS sulfur-carrier protein]-C-terminal Gly-Gly + 2-[(2R,5Z)-2-carboxy-4-methylthiazol-5(2H)-ylidene]ethyl phosphate + 2 H2O + H(+) [RHEA:26297]
  Location: Cytoplasm
  Function: Catalyzes the rearrangement of 1-deoxy-D-xylulose 5-phosphate (DXP) to produce the thiazole phosphate moiety of thiamine. Sulfur is provided by the thiocarboxylate moiety of the carrier protein ThiS. In vitro, sulfur can be provided by H(2)S.
  Evidence for the pathway: by sequence model

Sub-pathway: thiamine phosphate from 4-amino-2-methyl-5-diphosphomethylpyrimidine and 4-methyl-5-(2-phosphoethyl)-thiazole
Step 1 of 1: Thiamine-phosphate synthase, gene thiE (XC_0895), UniProt Q4UYA4, EC 2.5.1.3
  2-[(2R,5Z)-2-carboxy-4-methylthiazol-5(2H)-ylidene]ethyl phosphate + 4-amino-2-methyl-5-(diphosphooxymethyl)pyrimidine + 2 H(+) = thiamine phosphate + CO2 + diphosphate [RHEA:47844]
  2-(2-carboxy-4-methylthiazol-5-yl)ethyl phosphate + 4-amino-2-methyl-5-(diphosphooxymethyl)pyrimidine + 2 H(+) = thiamine phosphate + CO2 + diphosphate [RHEA:47848]
  4-methyl-5-(2-phosphooxyethyl)-thiazole + 4-amino-2-methyl-5-(diphosphooxymethyl)pyrimidine + H(+) = thiamine phosphate + diphosphate [RHEA:22328]
  Cofactors: Mg(2+)
  Function: Condenses 4-methyl-5-(beta-hydroxyethyl)thiazole monophosphate (THZ-P) and 2-methyl-4-amino-5-hydroxymethyl pyrimidine pyrophosphate (HMP-PP) to form thiamine monophosphate (TMP).
  Evidence for the pathway: by sequence model

Pathway: thiamine diphosphate biosynthesis (cofactor biosynthesis) in Xanthomonas campestris pv. campestris (strain 8004).
